Curated chemical-gene interactions, Comparative Toxicogenomics Database
Organism: Oryctolagus cuniculus

The compound results in increased activity of protein:
- EDN1 (PMID 16612843)

Compound: BQ 788 (MeSH C086539)
